Automatic matches of the figure's words to Homo sapiens gene names (unchecked): TGFA, EGF, EGFR, GRB2, PTEN

Caption: Epidermal growth factor receptor (EGFR) pathway. Ligands, such as epidermal growth factor (EGF), transforming growth factor (TGF)-α, or others, bind to the homo- and heterodimer kinase domain (TK), resulting in activation and receptor transphosphorylation. This creates docking sites for the adaptor proteins, Grb2 and Sos, which recruit Ras and phosphatidylinositol 3-kinase (PI3K), leading to the formation of two major signalling pathway branches, Ras/MAPK and PI3K/Akt. These networks result in, amongst others, proliferation, evasion of apoptosis and angiogenesis. MAPK: mitogen-activated kinase-like protein.
Paper: Pathogenesis of lung cancer signaling pathways: roadmap for therapies. E. Brambilla, et al. Eur Respir J. ;33(6):1485-1497. PMC2762943, F1
Pathway figure: Epidermal growth factor receptor (EGFR) pathway
